Protein: LRRC4C (leucine rich repeat containing 4C)
Species: Homo sapiens
Database: PhosphoSitePlus regulatory sites
Protein type: Cell development/differentiation; Membrane protein, integral
UniProt: Q9HCJ2

Modified sites with a known effect (1):
- S631 phosphorylation: PLLIRMNsKDNVQET | function: molecular association, regulation | protein binding: PSD-95 (induced) | note: dendritic spine morphogenesis | PMID 22922712
